Indecainide hydrochloride (USAN)
KEGG drug D04521
Also called: Decabid (TN)

Properties:
Formula: C20H24N2O. HCl
Exact mass: 344.1655
Mol weight: 344.88

Efficacy:
Antiarrhythmic, Cardiac depressant, Sodium channel blocker

Targets:
SCN1A
SCN2A
SCN3A
SCN4A
SCN5A
SCN8A
SCN9A
SCN10A
SCN11A

Pathways of the targets:
Adrenergic signaling in cardiomyocytes (hsa04261)
Dopaminergic synapse (hsa04728)

Classification:
Target-based classification of drugs > Ion channels > Voltage-gated ion channels > Sodium channels > SCN1A
Target-based classification of drugs > Ion channels > Voltage-gated ion channels > Sodium channels > SCN2A
Target-based classification of drugs > Ion channels > Voltage-gated ion channels > Sodium channels > SCN3A
Target-based classification of drugs > Ion channels > Voltage-gated ion channels > Sodium channels > SCN4A
Target-based classification of drugs > Ion channels > Voltage-gated ion channels > Sodium channels > SCN5A
Target-based classification of drugs > Ion channels > Voltage-gated ion channels > Sodium channels > SCN8A
Target-based classification of drugs > Ion channels > Voltage-gated ion channels > Sodium channels > SCN9A
Target-based classification of drugs > Ion channels > Voltage-gated ion channels > Sodium channels > SCN10A
Target-based classification of drugs > Ion channels > Voltage-gated ion channels > Sodium channels > SCN11A

Cross-references:
CAS: 73681-12-6
PubChem: 47206368
LigandBox: D04521
